Causal activity model. Organism: Homo sapiens.

1. activity of ADSS2 [mutant phenotype: PMID 27590927]
   is causally upstream of or within 'de novo' AMP biosynthetic process [mutant phenotype: PMID 27590927]

Gene products: ADSS2

Model: ADSS2 (HGNC:292)